MNXR200556: reaction in the MetaNetX namespace

Reaction: a monocarboxylate (MNXM739619) [side 1] = a monocarboxylate (MNXM739619) [side 2]
Mass and charge balanced. Transport between compartments.
Compounds:
- a monocarboxylate (MNXM739619; metacycM:Monocarboxylates), CO2*, charge -1, SMILES [*]C(=O)[O-]

The same reaction in each source database:
- MetaCyc RXN0-7207: a monocarboxylate [inside] <=> a monocarboxylate [outside]
